OptFlux repository model iIN800: Pentose phosphate pathway
Organism: Saccharomyces cerevisiae S288C
21 reactions and 16 genes.

1. Phosphoglucomutase-2 (PGM2_1), EC 5.4.2.2
   D-ribose 1-phosphate_C5H11O8P <=> D-ribose 5-phosphate_C5H11O8P  (cytosol)
   Genes: PGM2 [YMR105C]

2. Transketolase 2 (TKL2_1), EC 2.2.1.1
   D-ribose 5-phosphate_C5H11O8P + D-xylulose 5-phosphate_C5H11O8P <=> D-glyceraldehyde 3-phosphate_C3H7O6P + sedoheptulose 7-phosphate_C7H15O10P  (cytosol)
   Genes: TKL2 [YBR117C]

3. Transketolase 2 (TKL2_2), EC 2.2.1.1
   D-xylulose 5-phosphate_C5H11O8P + D-erythrose 4-phosphate_C4H9O7P <=> beta-D-fructofuranose 6-phosphate_C6H13O9P + D-glyceraldehyde 3-phosphate_C3H7O6P  (cytosol)
   Genes: TKL2 [YBR117C]

4. Transaldolase (TAL1), EC 2.2.1.2
   D-glyceraldehyde 3-phosphate_C3H7O6P + sedoheptulose 7-phosphate_C7H15O10P <=> beta-D-fructofuranose 6-phosphate_C6H13O9P + D-erythrose 4-phosphate_C4H9O7P  (cytosol)
   Genes: TAL1 [YLR354C]

5. Putative transaldolase (YGR043C), EC 2.2.1.2
   D-glyceraldehyde 3-phosphate_C3H7O6P + sedoheptulose 7-phosphate_C7H15O10P <=> beta-D-fructofuranose 6-phosphate_C6H13O9P + D-erythrose 4-phosphate_C4H9O7P  (cytosol)
   Genes: NQM1 [YGR043C]

6. Transketolase 1 (TKL1_2), EC 2.2.1.1
   D-xylulose 5-phosphate_C5H11O8P + D-erythrose 4-phosphate_C4H9O7P <=> beta-D-fructofuranose 6-phosphate_C6H13O9P + D-glyceraldehyde 3-phosphate_C3H7O6P  (cytosol)
   Genes: TKL1 [YPR074C]

7. Transketolase 1 (TKL1_1), EC 2.2.1.1
   D-ribose 5-phosphate_C5H11O8P + D-xylulose 5-phosphate_C5H11O8P <=> D-glyceraldehyde 3-phosphate_C3H7O6P + sedoheptulose 7-phosphate_C7H15O10P  (cytosol)
   Genes: TKL1 [YPR074C]

8. Phosphoglucomutase-1 (PGM1_1), EC 5.4.2.2
   D-ribose 1-phosphate_C5H11O8P <=> D-ribose 5-phosphate_C5H11O8P  (cytosol)
   Genes: PGM1 [YKL127W]

9. Ribose-5-phosphate isomerase (RKI1), EC 5.3.1.6
   D-ribulose 5-phosphate_C5H11O8P <=> D-ribose 5-phosphate_C5H11O8P  (cytosol)
   Genes: RKI1 [YOR095C]

10. Phosphoglucomutase-2 (PGM2_2), EC 5.4.2.2
   D-glucose 1-phosphate_C6H13O9P <=> alpha-D-glucose 6-phosphate_C6H13O9P  (cytosol)
   Genes: PGM2 [YMR105C]

11. Glucose-6-phosphate 1-dehydrogenase (ZWF1), EC 1.1.1.49
   alpha-D-glucose 6-phosphate_C6H13O9P + NADP(+)_C21H28N7O17P3 <=> 6-O-phosphono-D-glucono-1,5-lactone_C6H11O9P + NADPH_C21H30N7O17P3  (cytosol)
   Genes: ZWF1 [YNL241C]

12. Probable 6-phosphogluconolactonase 4 (SOL4), EC 3.1.1.31
   6-O-phosphono-D-glucono-1,5-lactone_C6H11O9P => 6-phospho-D-gluconate_C6H13O10P  (cytosol)
   Genes: SOL4 [YGR248W]

13. 6-phosphogluconate dehydrogenase, decarboxylating 2 (GND2), EC 1.1.1.44
   6-phospho-D-gluconate_C6H13O10P + NADP(+)_C21H28N7O17P3 => D-ribulose 5-phosphate_C5H11O8P + NADPH_C21H30N7O17P3 + CO2_CO2  (cytosol)
   Genes: GND2 [YGR256W]

14. Ribulose-phosphate 3-epimerase (RPE1), EC 5.1.3.1
   D-ribulose 5-phosphate_C5H11O8P <=> D-xylulose 5-phosphate_C5H11O8P  (cytosol)
   Genes: RPE1 [YJL121C]

15. 6-phosphogluconate dehydrogenase, decarboxylating 1 (GND1), EC 1.1.1.44
   6-phospho-D-gluconate_C6H13O10P + NADP(+)_C21H28N7O17P3 => D-ribulose 5-phosphate_C5H11O8P + NADPH_C21H30N7O17P3 + CO2_CO2  (cytosol)
   Genes: GND1 [YHR183W]

16. Probable 6-phosphogluconolactonase 3 (SOL3), EC 3.1.1.31
   6-O-phosphono-D-glucono-1,5-lactone_C6H11O9P => 6-phospho-D-gluconate_C6H13O10P  (cytosol)
   Genes: SOL3 [YHR163W]

17. Probable 6-phosphogluconolactonase 1 (SOL1), EC 3.1.1.31
   6-O-phosphono-D-glucono-1,5-lactone_C6H11O9P => 6-phospho-D-gluconate_C6H13O10P  (cytosol)
   Genes: SOL1 [YNR034W]

18. Probable 6-phosphogluconolactonase 2 (SOL2), EC 3.1.1.31
   6-O-phosphono-D-glucono-1,5-lactone_C6H11O9P => 6-phospho-D-gluconate_C6H13O10P  (cytosol)
   Genes: SOL2 [YCR073W-A]

19. Phosphoglucomutase-1 (PGM1_2), EC 5.4.2.2
   D-glucose 1-phosphate_C6H13O9P <=> alpha-D-glucose 6-phosphate_C6H13O9P  (cytosol)
   Genes: PGM1 [YKL127W]

20. Probable ribokinase (RBK1_2), EC 2.7.1.15
   deoxyribose_C5H10O4 + ATP_C10H16N5O13P3 => ADP_C10H15N5O10P2 + 2-deoxy-D-ribose 5-phosphate_C5H11O7P  (cytosol)
   Genes: RBK1 [YCR036W]

21. Probable ribokinase (RBK1_1), EC 2.7.1.15
   ATP_C10H16N5O13P3 + D-ribose_C5H10O5 => D-ribose 5-phosphate_C5H11O8P + ADP_C10H15N5O10P2  (cytosol)
   Genes: RBK1 [YCR036W]